S-ethyl glutathione
Mus musculus, Comparative Toxicogenomics Database, MeSH C042431

Interactions in context:
- S-ethyl glutathione inhibits the reaction [diethyl malate affects the expression of CAMK2A mRNA] (PMID 24814887)
- S-ethyl glutathione inhibits the reaction [diethyl malate affects the expression of CXCL12 mRNA] (PMID 24814887)
- S-ethyl glutathione inhibits the reaction [diethyl malate affects the expression of FGF18 mRNA] (PMID 24814887)
- S-ethyl glutathione inhibits the reaction [Hypochlorous Acid results in increased expression of GCLC mRNA] (PMID 17980396)
- S-ethyl glutathione inhibits the reaction [diethyl malate affects the expression of GCLM mRNA] (PMID 24814887)
- S-ethyl glutathione inhibits the reaction [diethyl malate affects the expression of GSS mRNA] (PMID 24814887)
- S-ethyl glutathione inhibits the reaction [diethyl malate affects the expression of GSTA1 mRNA] (PMID 24814887)
- S-ethyl glutathione inhibits the reaction [diethyl malate affects the expression of GSTA3 mRNA] (PMID 24814887)
- S-ethyl glutathione inhibits the reaction [diethyl malate affects the phosphorylation of MAPK1 protein] (PMID 24814887)
- S-ethyl glutathione inhibits the reaction [diethyl malate affects the phosphorylation of MAPK3 protein] (PMID 24814887)
- S-ethyl glutathione inhibits the reaction [Hypochlorous Acid results in increased expression of NFE2L2 mRNA] (PMID 17980396)
- S-ethyl glutathione inhibits the reaction [Acetaminophen inhibits the reaction [TNF protein results in increased expression of NOS2 mRNA]] (PMID 12774022)
- S-ethyl glutathione inhibits the reaction [Glucose results in decreased expression of PAX3 mRNA] (PMID 12739027)
- S-ethyl glutathione inhibits the reaction [diethyl malate affects the expression of PDGFB mRNA] (PMID 24814887)
- S-ethyl glutathione inhibits the reaction [Buthionine Sulfoximine results in increased expression of PPARG mRNA] (PMID 21520053)
- S-ethyl glutathione inhibits the reaction [diethyl malate affects the expression of TGFB2 mRNA] (PMID 24814887)

Effects on cell and tissue processes:
- S-ethyl glutathione inhibits the reaction [Buthionine Sulfoximine results in increased adipose tissue development], in 3T3-L1 Cells (PMID 21520053)
- S-ethyl glutathione inhibits the reaction [Buthionine Sulfoximine promotes the reaction [[Cholesterol co-treated with Sodium Cholate] results in decreased antioxidant activity]], in Liver (PMID 37051633)
- S-ethyl glutathione inhibits the reaction [[diethyl malate co-treated with Tetradecanoylphorbol Acetate co-treated with Methylcholanthrene] results in increased apoptotic DNA fragmentation], in Embryonic Structures, Cell Line (PMID 24814887)
- S-ethyl glutathione inhibits the reaction [2,2',4,4'-tetrabromodiphenyl ether results in increased apoptotic process], in Cerebellum, Granulosa Cells, Cells, Cultured (PMID 25797475)
- S-ethyl glutathione inhibits the reaction [[Acetaminophen co-treated with TNF protein] results in increased apoptotic process], in Hepatocytes, Cells, Cultured (PMID 12085349)
- S-ethyl glutathione inhibits the reaction [[diethyl maleate co-treated with TNF protein] results in increased apoptotic process], in Hepatocytes, Cells, Cultured (PMID 12085349)
- S-ethyl glutathione inhibits the reaction [domoic acid results in increased apoptotic process], in Cells, Cultured, Cerebellum, Neurons (PMID 17804861)
- S-ethyl glutathione inhibits the reaction [2,2',4,4'-tetrabromodiphenyl ether results in decreased cell population proliferation], in Cerebellum, Granulosa Cells, Cells, Cultured (PMID 25797475)
- S-ethyl glutathione inhibits the reaction [[diethyl malate co-treated with Tetradecanoylphorbol Acetate co-treated with Methylcholanthrene] results in decreased cell population proliferation], in Embryonic Structures, Cell Line (PMID 24814887)
- S-ethyl glutathione inhibits the reaction [diethyl maleate results in decreased cell population proliferation], in 3T3-L1 Cells (PMID 19641610)
- S-ethyl glutathione inhibits the reaction [Buthionine Sulfoximine promotes the reaction [[Cholesterol co-treated with Sodium Cholate] results in decreased glutathione biosynthetic process]], in Liver (PMID 37051633)
- S-ethyl glutathione inhibits the reaction [Buthionine Sulfoximine results in decreased glutathione biosynthetic process], in Liver (PMID 37051633)
- S-ethyl glutathione inhibits the reaction [[Cholesterol co-treated with Sodium Cholate] results in decreased glutathione biosynthetic process], in Liver (PMID 37051633)
- S-ethyl glutathione inhibits the reaction [diethyl maleate inhibits the reaction [[Tetradecanoylphorbol Acetate co-treated with Methylcholanthrene] results in increased glutathione biosynthetic process]], in Embryonic Structures, Cell Line (PMID 24814887)
- S-ethyl glutathione inhibits the reaction [diethyl maleate promotes the reaction [[Tetradecanoylphorbol Acetate co-treated with Methylcholanthrene] results in increased negative regulation of mitotic cell cycle]], in Embryonic Structures, Cell Line (PMID 24814887)
- S-ethyl glutathione inhibits the reaction [Buthionine Sulfoximine promotes the reaction [[Cholesterol co-treated with Sodium Cholate] results in increased positive regulation of cholesterol import]], in Liver (PMID 37051633)
- S-ethyl glutathione inhibits the reaction [Buthionine Sulfoximine promotes the reaction [[Cholesterol co-treated with Sodium Cholate] results in increased positive regulation of inflammatory response]], in Liver (PMID 37051633)
- S-ethyl glutathione inhibits the reaction [[Cholesterol co-treated with Sodium Cholate] results in increased positive regulation of inflammatory response], in Liver (PMID 37051633)
- S-ethyl glutathione inhibits the reaction [Buthionine Sulfoximine promotes the reaction [[Cholesterol co-treated with Sodium Cholate] results in increased positive regulation of reactive oxygen species biosynthetic process]], in Liver (PMID 37051633)
- S-ethyl glutathione inhibits the reaction [[diethyl maleate co-treated with Tetradecanoylphorbol Acetate co-treated with Methylcholanthrene] results in increased reactive oxygen species metabolic process], in Embryonic Structures, Cell Line (PMID 24814887)
